Reaction: UDP-N-acetyl-D-galactosamine + Sda antigen - related compound <=> UDP + Sda antigen
KEGG reaction R07609

Equation:
UDP-N-acetyl-D-galactosamine + Sda antigen - related compound <=> UDP + Sda antigen

Enzymes:
* N-acetylneuraminylgalactosylglucosyl-glucoside beta-1,4-N-acetylgalactosaminyltransferase (EC 2.4.1.165)
* (EC 2.4.1.-)

Orthologs:
* beta-1,4-N-acetylgalactosaminyltransferase 2 (B4GALNT2, K09655): human B4GALNT2
